Reaction catalysed:
- a polyvinyl alcohol + 2n Fe(III)-[cytochrome c] = an oxidized polyvinyl alcohol + 2n Fe(II)-[cytochrome c] + 2n H(+)
Rhea reactions: a polyvinyl alcohol + 2n Fe(III)-[cytochrome c] = an oxidized polyvinyl alcohol + 2n Fe(II)-[cytochrome c] + 2n H(+) (RHEA:20157)
Cofactors recorded on its proteins: pyrroloquinoline quinone (2)

Swiss-Prot proteins (2 in 2 organisms):
- Pseudomonas sp: pvaA (P77931)
- Sphingopyxis sp. (strain 113P3): pvadh (Q588Z1)

This is EC 1.1.2.6, polyvinyl alcohol dehydrogenase (cytochrome).
Other names: PVA dehydrogenase; PVADH
Class: Oxidoreductases (EC 1.-.-.-) > Acting on the CH-OH group of donors (EC 1.1.-.-) > With a cytochrome as acceptor (EC 1.1.2.-)
Comments:
- The enzyme is involved in bacterial polyvinyl alcohol degradation.
- Some Gram-negative bacteria degrade polyvinyl alcohol by importing it into the periplasmic space, where it is oxidized by polyvinyl alcohol dehydrogenase, an enzyme that is coupled to the respiratory chain via cytochrome c.
- Formerly EC 1.1.99.23.
